A biochemical reaction

Equation:
ATP + Medium-chain fatty acid + CoA <=> AMP + Diphosphate + Medium-chain acyl-CoA

Compounds:
* ATP (C00002, C10H16N5O13P3)
* CoA (C00010, C21H36N7O16P3S)
* Diphosphate (C00013, H4P2O7)
* AMP (C00020, C10H14N5O7P)
* Medium-chain fatty acid (C21925, C3H5O2R)
* Medium-chain acyl-CoA (C21926, C24H39N7O17P3SR)

Substrate-product pairs:
* CoA / Medium-chain acyl-CoA (RC00004)
* Medium-chain fatty acid / Medium-chain acyl-CoA (RC00014)

This reaction is medium-chain-fatty-acid:CoA ligase (AMP-forming).
KEGG reaction R00389

Enzymes:
* medium-chain acyl-CoA ligase (EC 6.2.1.2)

Orthologs:
* medium-chain acyl-CoA synthetase (ACSM, K01896): human ACSM1, ACSM2A, ACSM6, ACSM4, ACSM2B, ACSM5, ACSM3

Comment:
* general reaction

Cross-references:
* RHEA: 48343
